Thiethylperazine malate (JAN)
KEGG drug D02610
Also called: Torecan (TN)

Properties
Formula: C22H29N3S2. (C4H6O5)2
Exact mass: 667.2233
Mol weight: 667.79

Efficacy
Anti-emetic, Antipsychotic, Antivertigo, Dopamine D2 receptor antagonist

Targets
DRD2

Pathways of the targets
Neuroactive ligand-receptor interaction (hsa04080)
Dopaminergic synapse (hsa04728)

Class
Neuropsychiatric agent
DG03200  Antipsychotic agent
DG01905  Phenothiazine antipsychotics

Classification
Anatomical Therapeutic Chemical (ATC) classification > R RESPIRATORY SYSTEM > R06 ANTIHISTAMINES FOR SYSTEMIC USE > R06A ANTIHISTAMINES FOR SYSTEMIC USE > R06AD Phenothiazine derivatives > R06AD03 Thiethylperazine
Drug groups > Neuropsychiatric agent > DG03200  Antipsychotic agent > DG01905  Phenothiazine antipsychotics > DG01102  Thiethylperazine
Target-based classification of drugs > G Protein-coupled receptors > Rhodopsin family > Dopamine > DRD2

Comment
Phenothiazine derivative
ATC code: R06AD03
Chemical structure group: DG01102

Cross-references
CAS: 52239-63-1
PubChem: 17396780
LigandBox: D02610
J-GLOBAL: J244.403H
